G cgb01230 in Corynebacterium glutamicum ATCC 13032
Subsystem of iCBG21FR (BioModels MODEL2102050001), a genome-scale metabolic model of Corynebacterium glutamicum ATCC 13032. It holds 104 reactions and 119 genes.

reaction | equation | compartment | EC | gene rule | PMID
AHCYSNS: S-adenosylhomocysteine nucleosidase | H2O + S-Adenosyl-L-homocysteine -> Adenine + S-Ribosyl-L-homocysteine | cytosol | 3.2.2.9 | lcl_NC_006958_1_prot_WP_011015392_1_2675 | -
ASAD: Aspartate-semialdehyde dehydrogenase | L-Aspartate 4-semialdehyde + Phosphate + NADP+ <-> 4-Phospho-L-aspartate + H+ + NADPH | cytosol | 1.2.1.11 | lcl_NC_006958_1_prot_WP_011013506_1_251 | -
ASPK: Aspartate kinase | ATP + L-Aspartate <-> 4-Phospho-L-aspartate + ADP | cytosol | 2.7.2.4 | lcl_NC_006958_1_prot_WP_003855724_1_250 | -
CYSTGL_1 | H2O + L Cystathionine -> Ammonium + L-Cysteine + 2-Oxobutanoate | cytosol | - | lcl_NC_006958_1_prot_WP_011015376_1_2659 | -
AHSERL4: Cysteine synthase  Thiosulfate | Thiosulfate + Reduced thioredoxin + O-Acetyl-L-serine <-> Oxidized thioredoxin + L-Cysteine + Acetate + H+ + Sulfite | cytosol | 4.2.99.8, 2.5.1.47, 2.5.1.49 | lcl_NC_006958_1_prot_WP_011265967_1_2441 | -
SHSL1: O-succinylhomoserine lyase (L-cysteine) | O-Succinyl-L-homoserine + L-Cysteine -> L-Cystathionine + H+ + Succinate | cytosol | 2.5.1.48 | lcl_NC_006958_1_prot_WP_011015127_1_2323 or lcl_NC_006958_1_prot_WP_011015376_1_2659 | -
CYSTGL: Cystathionine g lyase | L-Cystathionine + H2O -> Ammonium + L-Cysteine + 2-Oxobutanoate | cytosol | 4.4.1.1 | lcl_NC_006958_1_prot_WP_011015376_1_2659 | -
TRPAS1: Tryptophanase  L cysteine | H2O + L-Cysteine -> Pyruvate + Ammonium + Hydrogen sulfide | cytosol | 4.4.1.28, 4.4.1.1, 4.4.1.8 | lcl_NC_006958_1_prot_WP_011015376_1_2659 | -
CYSS: Cysteine synthase | Hydrogen sulfide + O-Acetyl-L-serine -> L-Cysteine + Acetate + H+ | cytosol | 2.5.1.47, 2.5.1.65 | lcl_NC_006958_1_prot_WP_011265967_1_2441 | -
CYSS_2: Cysteine synthase | Hydrogen sulfide + O-Acetyl-L-serine -> L-Cysteine + Acetate + H+ | cytosol | 2.5.1.47, 2.5.1.65 | lcl_NC_006958_1_prot_WP_011265967_1_2441 | -
SHSL2r: O-succinylhomoserine lyase (H2S) | Hydrogen sulfide + O-Succinyl-L-homoserine -> H+ + L-Homocysteine + Succinate | cytosol | 2.5.1.48, 2.5.1.- | lcl_NC_006958_1_prot_WP_011015376_1_2659 | -
METS: Methionine synthase | 5-Methyltetrahydrofolate + L-Homocysteine -> H+ + 5,6,7,8-Tetrahydrofolate + L-Methionine | cytosol | 2.1.1.13 | lcl_NC_006958_1_prot_WP_003856473_1_2021 or lcl_NC_006958_1_prot_WP_011014411_1_1466 | -
METAT: Methionine adenosyltransferase | ATP + H2O + L-Methionine -> S-Adenosyl-L-methionine + Diphosphate + Phosphate | cytosol | 2.5.1.6 | lcl_NC_006958_1_prot_WP_003856000_1_1558 | -
GHMT2r: Glycine hydroxymethyltransferase, reversible | 5,6,7,8-Tetrahydrofolate + L-Serine <-> 5,10-Methylenetetrahydrofolate + Glycine + H2O | cytosol | 2.1.2.1 | lcl_NC_006958_1_prot_WP_003856790_1_966 | -
ACLS: Acetolactate synthase | 2 Pyruvate + H+ -> CO2 + (S)-2-Acetolactate | cytosol | 2.2.1.6 | lcl_NC_006958_1_prot_WP_006286979_1_1235 or lcl_NC_006958_1_prot_WP_011013388_1_98 or (lcl_NC_006958_1_prot_WP_006286979_1_1235 and lcl_NC_006958_1_prot_WP_011014246_1_1234) | -
KARA1i | H+ + (S)-2-Acetolactate + NADPH -> (R)-2,3-Dihydroxy-3-methylbutanoate + NADP+ | cytosol | - | lcl_NC_006958_1_prot_WP_003854117_1_1236 | -
DHAD1: Dihydroxy-acid dehydratase (2,3-dihydroxy-3-methylbutanoate) | (R)-2,3-Dihydroxy-3-methylbutanoate -> 3-Methyl-2-oxobutanoate + H2O | cytosol | 4.2.1.9 | lcl_NC_006958_1_prot_WP_003854128_1_1231 or lcl_NC_006958_1_prot_WP_051090343_1_452 | -
IPPS: 2-isopropylmalate synthase | Acetyl-CoA + 3-Methyl-2-oxobutanoate + H2O -> CoA + 3-Carboxy-3-hydroxy-4-methylpentanoate + H+ | cytosol | 2.3.3.13 | lcl_NC_006958_1_prot_WP_015439406_1_248 | -
IPPMIb: 2-isopropylmalate hydratase | 2-Isopropylmaleate + H2O <-> 3-Carboxy-3-hydroxy-4-methylpentanoate | cytosol | 4.2.1.33 | lcl_NC_006958_1_prot_WP_011014281_1_1274 and lcl_NC_006958_1_prot_WP_011014282_1_1275 | -
VALTA: Valine transaminase | 2-Oxoglutarate + L-Valine <-> L-Glutamate + 3-Methyl-2-oxobutanoate | cytosol | 2.6.1.42, 2.6.1.6 | lcl_NC_006958_1_prot_WP_011014956_1_2095 | -
ACGS: N-acetylglutamate synthase | L-Glutamate + Acetyl-CoA -> H+ + N-Acetyl-L-glutamate + CoA | cytosol | 2.3.1.1 | lcl_NC_006958_1_prot_WP_011014333_1_1356 | -
ACGK: Acetylglutamate kinase | ATP + N-Acetyl-L-glutamate -> ADP + N-Acetyl-L-glutamyl 5-phosphate | cytosol | 2.7.2.8 | lcl_NC_006958_1_prot_WP_003858695_1_1357 | -
AGPR: N-acetyl-g-glutamyl-phosphate reductase | Phosphate + N-Acetyl-L-glutamate 5-semialdehyde + NADP+ <-> N-Acetyl-L-glutamyl 5-phosphate + H+ + NADPH | cytosol | 1.2.1.38 | lcl_NC_006958_1_prot_WP_003858698_1_1355 | -
ORNTAC: Ornithine transacetylase | L-Glutamate + N2-Acetyl-L-ornithine <-> Ornithine + N-Acetyl-L-glutamate | cytosol | 2.3.1.35 | lcl_NC_006958_1_prot_WP_011013814_1_664 or lcl_NC_006958_1_prot_WP_011014333_1_1356 | -
OCBT: Ornithine carbamoyltransferase | Carbamoyl phosphate + Ornithine <-> H+ + L-Citrulline + Phosphate | cytosol | 2.1.3.3 | lcl_NC_006958_1_prot_WP_011014063_1_1003 or lcl_NC_006958_1_prot_WP_011014335_1_1359 | -
ARGSS: Argininosuccinate synthase | ATP + L-Citrulline + L-Aspartate -> AMP + N(omega)-(L-Arginino)succinate + H+ + Diphosphate | cytosol | 6.3.4.5 | lcl_NC_006958_1_prot_WP_003858678_1_1361 | -
ARGSL: Argininosuccinate lyase | N(omega)-(L-Arginino)succinate <-> Fumarate + L-Arginine | cytosol | 4.3.2.1 | lcl_NC_006958_1_prot_WP_011014337_1_1362 | -
ACOTA: Acetylornithine transaminase | 2-Oxoglutarate + N2-Acetyl-L-ornithine <-> L-Glutamate + N-Acetyl-L-glutamate 5-semialdehyde | cytosol | 2.6.1.11 | lcl_NC_006958_1_prot_WP_011014334_1_1358 or lcl_NC_006958_1_prot_WP_011015122_1_2318 | -
ASPTA: Aspartate transaminase | 2-Oxoglutarate + L-Aspartate <-> L-Glutamate + Oxaloacetate | cytosol | 2.6.1.1 | lcl_NC_006958_1_prot_WP_003862691_1_2717 or lcl_NC_006958_1_prot_WP_006285864_1_2478 or lcl_NC_006958_1_prot_WP_011014123_1_1070 | -
GLNS: Glutamine synthetase | L-Glutamate + ATP + Ammonium -> H+ + ADP + L-Glutamine + Phosphate | cytosol | 6.3.1.2 | lcl_NC_006958_1_prot_WP_003856962_1_2117 and lcl_NC_006958_1_prot_WP_011014960_1_2105 | -
ANS: Anthranilate synthase | L-Glutamine + Chorismate -> L-Glutamate + Pyruvate + Anthranilate + H+ | cytosol | 4.1.3.27 | lcl_NC_006958_1_prot_WP_003855178_1_2900 or (lcl_NC_006958_1_prot_WP_003855176_1_2899 and lcl_NC_006958_1_prot_WP_011015581_1_2898) or (lcl_NC_006958_1_prot_WP_003855178_1_2900 and lcl_NC_006958_1_prot_WP_011015581_1_2898) | -
ANPRT: Anthranilate phosphoribosyltransferase | 5-Phospho-alpha-D-ribose 1-diphosphate + Anthranilate -> Diphosphate + N-(5-Phospho-D-ribosyl)anthranilate | cytosol | 2.4.2.18 | lcl_NC_006958_1_prot_WP_003855176_1_2899 or lcl_NC_006958_1_prot_WP_003855178_1_2900 | -
PRAIi: Phosphoribosylanthranilate isomerase (irreversible) | N-(5-Phospho-D-ribosyl)anthranilate -> 1-(2-Carboxyphenylamino)-1-deoxy-D-ribulose 5-phosphate | cytosol | 5.3.1.24 | lcl_NC_006958_1_prot_WP_003856418_1_1988 or lcl_NC_006958_1_prot_WP_011015582_1_2901 | -
IGPS: Indole-3-glycerol-phosphate synthase | H+ + 1-(2-Carboxyphenylamino)-1-deoxy-D-ribulose 5-phosphate -> C'-(3-Indolyl)-glycerol 3-phosphate + H2O + CO2 | cytosol | 4.1.1.48 | lcl_NC_006958_1_prot_WP_003856406_1_1983 or lcl_NC_006958_1_prot_WP_011015582_1_2901 | -
TRPS1: Tryptophan synthase (indoleglycerol phosphate) | C'-(3-Indolyl)-glycerol 3-phosphate + L-Serine -> Glyceraldehyde 3-phosphate + H2O + L-Tryptophan | cytosol | 4.2.1.20 | lcl_NC_006958_1_prot_WP_004567953_1_2902 or (lcl_NC_006958_1_prot_WP_004567953_1_2902 and lcl_NC_006958_1_prot_WP_004567954_1_2903) | -
FBA: Fructose-bisphosphate aldolase | D-Fructose 1,6-bisphosphate <-> Glyceraldehyde 3-phosphate + Dihydroxyacetone phosphate | cytosol | 4.1.2.13 | lcl_NC_006958_1_prot_WP_011015363_1_2644 | -
TPI: Triose-phosphate isomerase | Dihydroxyacetone phosphate <-> Glyceraldehyde 3-phosphate | cytosol | 5.3.1.1 | lcl_NC_006958_1_prot_WP_011014466_1_1541 | -
GAPD: Glyceraldehyde-3-phosphate dehydrogenase | Glyceraldehyde 3-phosphate + NAD+ + Phosphate <-> NADH + H+ + 3-Phospho-D-glyceroyl phosphate | cytosol | 1.2.1.59, 1.2.1.12 | lcl_NC_006958_1_prot_2828 or lcl_NC_006958_1_prot_WP_003862250_1_1543 or lcl_NC_006958_1_prot_WP_011013988_1_910 | -
PGK: Phosphoglycerate kinase | ATP + 3-Phospho-D-glycerate <-> ADP + 3-Phospho-D-glyceroyl phosphate | cytosol | 2.7.2.3 | lcl_NC_006958_1_prot_WP_003862252_1_1542 | -
TALA: Transaldolase | Glyceraldehyde 3-phosphate + Sedoheptulose 7-phosphate <-> D-Fructose 6-phosphate + D-Erythrose 4-phosphate | cytosol | 2.2.1.2 | lcl_NC_006958_1_prot_WP_003856053_1_1530 | -
DDPA: 3-deoxy-D-arabino-heptulosonate 7-phosphate synthetase | H2O + Phosphoenolpyruvate + D-Erythrose 4-phosphate -> 2-Dehydro-3-deoxy-D-arabino-heptonate 7-phosphate + Phosphate | cytosol | 2.5.1.54 | lcl_NC_006958_1_prot_WP_003856581_1_2071 or lcl_NC_006958_1_prot_WP_011014031_1_962 | -
DHQS: 3-dehydroquinate synthase | 2-Dehydro-3-deoxy-D-arabino-heptonate 7-phosphate -> Phosphate + 3-Dehydroquinate | cytosol | 4.2.3.4 | lcl_NC_006958_1_prot_WP_011014486_1_1576 | -
DHQTi: 3-dehydroquinate dehydratase, irreversible | 3-Dehydroquinate -> 3-Dehydroshikimate + H2O | cytosol | 4.2.1.10 | lcl_NC_006958_1_prot_WP_003860435_1_411 | -
SHK3Dr: Shikimate dehydrogenase | H+ + 3-Dehydroshikimate + NADPH <-> Shikimate + NADP+ | cytosol | 1.1.1.282, 1.1.1.25 | lcl_NC_006958_1_prot_WP_011013640_1_412 or lcl_NC_006958_1_prot_WP_011014141_1_1099 or lcl_NC_006958_1_prot_WP_011014493_1_1584 | -
SHKK: Shikimate kinase | ATP + Shikimate -> H+ + ADP + Shikimate 5-phosphate | cytosol | 2.7.1.71 | lcl_NC_006958_1_prot_WP_011014487_1_1577 | -
PSCVT: 3-phosphoshikimate 1-carboxyvinyltransferase | Phosphoenolpyruvate + Shikimate 5-phosphate <-> 5-O-(1-Carboxyvinyl)-3-phosphoshikimate + Phosphate | cytosol | 2.5.1.19 | lcl_NC_006958_1_prot_WP_011013873_1_739 | -
TRPS3: Tryptophan synthase (indoleglycerol phosphate) | C'-(3-Indolyl)-glycerol 3-phosphate -> Glyceraldehyde 3-phosphate + Indole | cytosol | 4.1.2.8, 4.2.1.20 | lcl_NC_006958_1_prot_WP_004567953_1_2902 or (lcl_NC_006958_1_prot_WP_004567953_1_2902 and lcl_NC_006958_1_prot_WP_004567954_1_2903) | -
TRPS2: Tryptophan synthase (indole) | Indole + L-Serine -> L-Tryptophan + H2O | cytosol | 4.2.1.122, 4.2.1.20 | lcl_NC_006958_1_prot_WP_004567953_1_2902 or (lcl_NC_006958_1_prot_WP_004567953_1_2902 and lcl_NC_006958_1_prot_WP_004567954_1_2903) | -
HSTPT: Histidinol-phosphate transaminase | L-Glutamate + 3-(Imidazol-4-yl)-2-oxopropyl phosphate -> 2-Oxoglutarate + L-Histidinol phosphate | cytosol | 2.6.1.9 | lcl_NC_006958_1_prot_WP_011013481_1_218 or lcl_NC_006958_1_prot_WP_011014880_1_1993 | -
GLUSy: Glutamate synthase (NADPH) | 2-Oxoglutarate + L-Glutamine + H+ + NADPH -> 2 L-Glutamate + NADP+ | cytosol | 1.4.1.13 | lcl_NC_006958_1_prot_WP_011013686_1_471 or (lcl_NC_006958_1_prot_WP_011013453_1_183 and lcl_NC_006958_1_prot_WP_011013454_1_184) | -
ILETA: Isoleucine transaminase | 2-Oxoglutarate + L-Isoleucine <-> L-Glutamate + (S)-3-Methyl-2-oxopentanoate | cytosol | 2.6.1.42 | lcl_NC_006958_1_prot_WP_011014956_1_2095 | -
LEUTA: Leucine transaminase | L-Leucine + 2-Oxoglutarate <-> L-Glutamate + 4-Methyl-2-oxopentanoate | cytosol | 2.6.1.42, 2.6.1.67, 2.6.1.6 | lcl_NC_006958_1_prot_WP_011014956_1_2095 | -
PSERT: Phosphoserine transaminase | L-Glutamate + 3-Phosphohydroxypyruvate -> 2-Oxoglutarate + O-Phospho-L-serine | cytosol | 2.6.1.52 | lcl_NC_006958_1_prot_WP_011013913_1_805 | -
ICDHyr: Isocitrate dehydrogenase (NADP) | Isocitrate + NADP+ <-> 2-Oxoglutarate + NADPH + CO2 | cytosol | 1.1.1.42 | lcl_NC_006958_1_prot_WP_011013800_1_641 | -
SDPTA: Succinyldiaminopimelate transaminase | N-Succinyl-LL-2,6-diaminoheptanedioate + 2-Oxoglutarate <-> L-Glutamate + N-Succinyl-2-L-amino-6-oxoheptanedioate | cytosol | 2.6.1.17 | lcl_NC_006958_1_prot_WP_011013907_1_791 or lcl_NC_006958_1_prot_WP_011014123_1_1070 | -
HSTPTr: Histidinol phosphate transaminase | L-Glutamate + 3-(Imidazol-4-yl)-2-oxopropyl phosphate <-> 2-Oxoglutarate + L-Histidinol phosphate | cytosol | 2.6.1.9 | lcl_NC_006958_1_prot_WP_011013481_1_218 | -
PSP_L: Phosphoserine phosphatase (L-serine) | O-Phospho-L-serine + H2O -> L-Serine + Phosphate | cytosol | 3.1.3.3 | lcl_NC_006958_1_prot_WP_003855543_1_403 or lcl_NC_006958_1_prot_WP_003856097_1_1504 or lcl_NC_006958_1_prot_WP_003860289_1_2402 | -
SERAT: Serine O-acetyltransferase | L-Serine + Acetyl-CoA <-> O-Acetyl-L-serine + CoA | cytosol | 2.3.1.30 | lcl_NC_006958_1_prot_WP_006286028_1_2442 | -
SLCYSS: O-acetyl-L-serine sulfhydrylase | O-Acetyl-L-serine + Thiosulfate -> S-Sulfo-L-cysteine + Acetate | cytosol | 2.5.1.47 | lcl_NC_006958_1_prot_WP_011265967_1_2441 | -
SERD_L: L-serine deaminase | L-Serine -> Pyruvate + Ammonium | cytosol | 4.3.1.17, 4.3.1.19, 4.3.1.15 | lcl_NC_006958_1_prot_WP_011014022_1_951 or lcl_NC_006958_1_prot_WP_011014507_1_1599 | -
DHDPS: Dihydrodipicolinate synthase | Pyruvate + L-Aspartate 4-semialdehyde -> H+ + 2,3-Dihydrodipicolinate + 2 H2O | cytosol | - | lcl_NC_006958_1_prot_WP_011014792_1_1869 or lcl_NC_006958_1_prot_WP_011015276_1_2524 | -
DHDPRy: Dihydrodipicolinate reductase (NADPH) | H+ + 2,3-Dihydrodipicolinate + NADPH -> 2,3,4,5-Tetrahydrodipicolinate + NADP+ | cytosol | 1.3.1.26 | lcl_NC_006958_1_prot_WP_011014794_1_1871 | -
THDPS: Tetrahydrodipicolinate succinylase | 2,3,4,5-Tetrahydrodipicolinate + H2O + Succinyl-CoA -> N-Succinyl-2-L-amino-6-oxoheptanedioate + CoA | cytosol | 2.3.1.117 | lcl_NC_006958_1_prot_WP_003863790_1_1073 | -
PC: Pyruvate carboxylase | Pyruvate + ATP + Bicarbonate -> Phosphate + Oxaloacetate + H+ + ADP | cytosol | 6.4.1.1 | lcl_NC_006958_1_prot_WP_011013816_1_666 or lcl_NC_006958_1_prot_WP_011014744_1_1804 | -
CS: Citrate synthase | Acetyl-CoA + H2O + Oxaloacetate -> H+ + Citrate + CoA | cytosol | 2.3.3.16, 2.3.3.1, 2.3.3.3 | lcl_NC_006958_1_prot_WP_011013823_1_673 or lcl_NC_006958_1_prot_WP_011013914_1_806 | -
ASNS1: Asparagine synthase (glutamine-hydrolysing) | ATP + L-Glutamine + H2O + L-Aspartate -> L-Glutamate + AMP + H+ + L-Asparagine + Diphosphate | cytosol | 6.3.5.4 | lcl_NC_006958_1_prot_WP_011014952_1_2088 | -
GLUPRT: Glutamine phosphoribosyldiphosphate amidotransferase | 5-Phospho-alpha-D-ribose 1-diphosphate + L-Glutamine + H2O -> L-Glutamate + 5-Phospho-beta-D-ribosylamine + Diphosphate | cytosol | 2.4.2.14 | lcl_NC_006958_1_prot_WP_011014877_1_1989 or lcl_NC_006958_1_prot_WP_011265975_1_2464 | -
IG3PS: Imidazole-glycerol-3-phosphate synthase | L-Glutamine + 5-[(5-phospho-1-deoxyribulos-1-ylamino)methylideneamino]-1-(5-phosphoribosyl)imidazole-4-carboxamide -> L-Glutamate + D-erythro-1-(Imidazol-4-yl)glycerol 3-phosphate + H+ + 5-Amino-1-(5-Phospho-D-ribosyl)imidazole-4-carboxamide | cytosol | 4.1.3.-, 2.4.2.- | lcl_NC_006958_1_prot_WP_003856413_1_1986 | -
IGPDH: Imidazoleglycerol-phosphate dehydratase | D-erythro-1-(Imidazol-4-yl)glycerol 3-phosphate -> H2O + 3-(Imidazol-4-yl)-2-oxopropyl phosphate | cytosol | 4.2.1.19 | lcl_NC_006958_1_prot_WP_003861983_1_1992 | -
CYSTL: Cystathionine b-lyase | L-Cystathionine + H2O -> Pyruvate + Ammonium + L-Homocysteine | cytosol | 4.4.1.8 | lcl_NC_006958_1_prot_WP_003854667_1_631 or lcl_NC_006958_1_prot_WP_011015029_1_2192 | -
ENO: Enolase | D-Glycerate 2-phosphate <-> H2O + Phosphoenolpyruvate | cytosol | 4.2.1.11 | lcl_NC_006958_1_prot_WP_003856756_1_947 | -
PYK: Pyruvate kinase | Phosphoenolpyruvate + ADP + H+ -> ATP + Pyruvate | cytosol | 2.7.1.40 | lcl_NC_006958_1_prot_WP_011014873_1_1981 or lcl_NC_006958_1_prot_WP_011015482_1_2779 | -
FBP: Fructose-bisphosphatase | H2O + D-Fructose 1,6-bisphosphate -> D-Fructose 6-phosphate + Phosphate | cytosol | 3.1.3.11 | lcl_NC_006958_1_prot_WP_003856830_1_987 or lcl_NC_006958_1_prot_WP_011013898_1_776 | -
G5SD: Glutamate-5-semialdehyde dehydrogenase | H+ + L-Glutamate 5-phosphate + NADPH -> L-Glutamate 5-semialdehyde + Phosphate + NADP+ | cytosol | 1.2.1.41 | lcl_NC_006958_1_prot_WP_003859321_1_2237 | -
G5SD2: Glutamate 5 semialdehyde dehydrogenase | NADH + L-Glutamate 5-phosphate + H+ -> NAD+ + Phosphate + L-Glutamate 5-semialdehyde | cytosol | 1.2.1.41 | lcl_NC_006958_1_prot_WP_003859321_1_2237 | -
HISTD: Histidinol dehydrogenase | 2 NAD+ + L-Histidinol + H2O -> 2 NADH + L-Histidine + 3 H+ | cytosol | 1.1.1.23 | lcl_NC_006958_1_prot_WP_011014881_1_1994 | -
HSDx | NADH + L-Aspartate 4-semialdehyde + H+ -> L-Homoserine + NAD+ | cytosol | - | lcl_NC_006958_1_prot_WP_003854900_1_1147 | -
HSERTA: Homoserine O trans acetylase | L-Homoserine + Acetyl-CoA <-> O Acetyl L homoserine + CoA | cytosol | 2.3.1.31 | lcl_NC_006958_1_prot_WP_003862382_1_815 or lcl_NC_006958_1_prot_WP_011013793_1_630 | -
HSK: Homoserine kinase | L-Homoserine + ATP -> O-Phospho-L-homoserine + H+ + ADP | cytosol | 2.7.1.39 | lcl_NC_006958_1_prot_WP_011014183_1_1148 | -
THRS: Threonine synthase | O-Phospho-L-homoserine + H2O -> L-Threonine + Phosphate | cytosol | 4.2.3.1 | lcl_NC_006958_1_prot_WP_011014964_1_2110 | -
THRD_L: L-threonine deaminase | L-Threonine -> Ammonium + 2-Oxobutanoate | cytosol | 4.3.1.19 | lcl_NC_006958_1_prot_WP_003862033_1_2019 or lcl_NC_006958_1_prot_WP_011014022_1_951 or lcl_NC_006958_1_prot_WP_011014507_1_1599 | -
HSDy: Homoserine dehydrogenase (NADPH) | L-Aspartate 4-semialdehyde + NADPH + H+ -> L-Homoserine + NADP+ | cytosol | 1.1.1.3 | lcl_NC_006958_1_prot_WP_003854900_1_1147 | -
IPMD: 3-isopropylmalate dehydrogenase | 3-Carboxy-2-hydroxy-4-methylpentanoate + NAD+ -> NADH + H+ + 3-Carboxy-4-methyl-2-oxopentanoate | cytosol | 1.1.1.85 | lcl_NC_006958_1_prot_WP_011014258_1_1248 | -
IPPMIa: 3-isopropylmalate dehydratase | 3-Carboxy-2-hydroxy-4-methylpentanoate <-> 2-Isopropylmaleate + H2O | cytosol | 4.2.1.33 | lcl_NC_006958_1_prot_WP_011014281_1_1274 and lcl_NC_006958_1_prot_WP_011014282_1_1275 | -
KARA2: Ketol-acid reductoisomerase (2-Acetolactate) | H+ + (S)-2-Aceto-2-hydroxybutanoate + NADPH <-> (R)-2,3-Dihydroxy-3-methylpentanoate + NADP+ | cytosol | 1.1.1.86 | lcl_NC_006958_1_prot_WP_003854117_1_1236 | -
DHAD2: Dihydroxy-acid dehydratase (2,3-dihydroxy-3-methylpentanoate) | (R)-2,3-Dihydroxy-3-methylpentanoate -> (S)-3-Methyl-2-oxopentanoate + H2O | cytosol | 4.2.1.9 | lcl_NC_006958_1_prot_WP_003854128_1_1231 or lcl_NC_006958_1_prot_WP_051090343_1_452 | -
MTAN: Methylthioadenosine nucleosidase | 5-Methylthioadenosine + H2O -> Adenine + 5-Methylthio-D-ribose | cytosol | 3.2.2.16, 3.2.2.9 | lcl_NC_006958_1_prot_WP_011015392_1_2675 | -
P5CR: Pyrroline-5-carboxylate reductase | 2 H+ + 1-Pyrroline-5-carboxylate + NADPH -> L-Proline + NADP+ | cytosol | 1.5.1.2 | lcl_NC_006958_1_prot_WP_003855505_1_400 | -
P5CRx: Pyrroline-5-carboxylate reductase(nadh) | NADH + 2 H+ + 1-Pyrroline-5-carboxylate -> L-Proline + NAD+ | cytosol | 1.5.1.2, 1.5.99.8 | lcl_NC_006958_1_prot_WP_003855505_1_400 | -
PGM: Phosphoglycerate mutase | D-Glycerate 2-phosphate <-> 3-Phospho-D-glycerate | cytosol | 5.4.2.11, 5.4.2.12, 5.4.2.1 | lcl_NC_006958_1_prot_WP_003855496_1_392 or lcl_NC_006958_1_prot_WP_003859605_1_2123 or lcl_NC_006958_1_prot_WP_011013662_1_443 | -
PGCD: Phosphoglycerate dehydrogenase | NAD+ + 3-Phospho-D-glycerate -> NADH + 3-Phosphohydroxypyruvate + H+ | cytosol | 1.1.1.95 | lcl_NC_006958_1_prot_WP_003854094_1_1246 | -
PPND: Prephenate dehydrogenase | Prephenate + NAD+ -> NADH + 3-(4-Hydroxyphenyl)pyruvate + CO2 | cytosol | 1.3.1.12 | lcl_NC_006958_1_prot_WP_011013487_1_226 | -
PPNDH: Prephenate dehydratase | Prephenate + H+ -> H2O + CO2 + Phenylpyruvate | cytosol | 4.2.1.51, 4.2.1.91 | lcl_NC_006958_1_prot_WP_003862609_1_2768 | -
PRAMPC: Phosphoribosyl-AMP cyclohydrolase | 1-(5-Phosphoribosyl)-AMP + H2O -> 1-(5-Phosphoribosyl)-5-[(5-phosphoribosylamino)methylideneamino]imidazole-4-carboxamide | cytosol | 3.5.4.19 | lcl_NC_006958_1_prot_WP_011014876_1_1985 | -
PRMICI: 1-(5-phosphoribosyl)-5-[(5-phosphoribosylamino)methylideneamino)imidazole-4-carboxamide isomerase | 1-(5-Phosphoribosyl)-5-[(5-phosphoribosylamino)methylideneamino]imidazole-4-carboxamide <-> 5-[(5-phospho-1-deoxyribulos-1-ylamino)methylideneamino]-1-(5-phosphoribosyl)imidazole-4-carboxamide | cytosol | 5.3.1.16 | lcl_NC_006958_1_prot_WP_003856418_1_1988 | -
PRPPS: Phosphoribosylpyrophosphate synthetase | ATP + Alpha-D-Ribose 5-phosphate <-> 5-Phospho-alpha-D-ribose 1-diphosphate + AMP + H+ | cytosol | 2.7.6.1 | lcl_NC_006958_1_prot_WP_003860060_1_916 | -
ATPPRT: ATP phosphoribosyltransferase | 5-Phospho-alpha-D-ribose 1-diphosphate + ATP -> 1-(5-Phosphoribosyl)-ATP + Diphosphate | cytosol | 2.4.2.17 | lcl_NC_006958_1_prot_WP_003856149_1_1463 | -
RPI: Ribose-5-phosphate isomerase | Alpha-D-Ribose 5-phosphate <-> D-Ribulose 5-phosphate | cytosol | 5.3.1.6 | lcl_NC_006958_1_prot_WP_003859211_1_2302 | -
RPE: Ribulose 5-phosphate 3-epimerase | D-Ribulose 5-phosphate <-> D-Xylulose 5-phosphate | cytosol | 5.1.3.1 | lcl_NC_006958_1_prot_WP_011014472_1_1553 | -
SDPDS: Succinyl-diaminopimelate desuccinylase | N-Succinyl-LL-2,6-diaminoheptanedioate + H2O -> LL-2,6-Diaminoheptanedioate + Succinate | cytosol | 3.5.1.18 | lcl_NC_006958_1_prot_WP_011014127_1_1076 or lcl_NC_006958_1_prot_WP_011015415_1_2701 | -
DAPE: Diaminopimelate epimerase | LL-2,6-Diaminoheptanedioate <-> Meso-2,6-Diaminoheptanedioate | cytosol | 5.1.1.7 | lcl_NC_006958_1_prot_WP_011014772_1_1842 | -
DAPDC: Diaminopimelate decarboxylase | Meso-2,6-Diaminoheptanedioate + H+ -> L-Lysine + CO2 | cytosol | 4.1.1.20 | lcl_NC_006958_1_prot_WP_011014180_1_1145 or lcl_NC_006958_1_prot_WP_011265883_1_2027 | -
SERD_D: D-serine deaminase | D-Serine -> Pyruvate + Ammonium | cytosol | 4.3.1.18 | lcl_NC_006958_1_prot_WP_011014507_1_1599 | -
SHSL4r: O succinylhomoserine lyase  elimination   reversible | O-Succinyl-L-homoserine + H2O -> Ammonium + 2-Oxobutanoate + H+ + Succinate | cytosol | 4.2.99.9, 2.5.1.48, 4.3.1.- | lcl_NC_006958_1_prot_WP_011015127_1_2323 or lcl_NC_006958_1_prot_WP_011015376_1_2659 | -